Pathway: L-isoleucine biosynthesis
Organism: Synechococcus sp. (strain CC9311)

Class: Amino-acid biosynthesis

Sub-pathway: L-isoleucine from 2-oxobutanoate
Step 2 of 4: Ketol-acid reductoisomerase (NADP(+)), gene ilvC (sync_0725), UniProt Q0IC80, EC 1.1.1.86
  (2R)-2,3-dihydroxy-3-methylbutanoate + NADP(+) = (2S)-2-acetolactate + NADPH + H(+) [RHEA:22068]
  (2R,3R)-2,3-dihydroxy-3-methylpentanoate + NADP(+) = (S)-2-ethyl-2-hydroxy-3-oxobutanoate + NADPH + H(+) [RHEA:13493]
  Cofactors: Mg(2+)
  Function: Involved in the biosynthesis of branched-chain amino acids (BCAA). Catalyzes an alkyl-migration followed by a ketol-acid reduction of (S)-2-acetolactate (S2AL) to yield (R)-2,3-dihydroxy-isovalerate. In the isomerase reaction, S2AL is rearranged via a Mg-dependent methyl migration to produce 3-hydroxy-3-methyl-2-ketobutyrate (HMKB). In the reductase reaction, this 2-ketoacid undergoes a metal-dependent reduction by NADPH to yield (R)-2,3-dihydroxy-isovalerate.
  Evidence for the pathway: by sequence model
